Text mining of the figure suggests these Homo sapiens genes: ADIPOR1, ADIPOR2, FYN, SOCS3, JAK2, GRB2, SOS1, BAD, STAT3, PTEN, SRF, NPY, REL, RELA, NFKB1, BAX, CHUK, MTOR

Caption: The pathways activated by several dysregulated hormones in central obesity. The green arrow stands for activation and the red line for repression. Leptin binds to the Ob-Rb receptor, and activates several signaling pathways. The JAK2-STAT3 pathway is activated; which will result in the stimulated transcription of the SOCS3, and ultimately AROMASE (CYP19A) genes. The JAK-STAT5 pathway results in the increased expression of vascular endothelial growth factor (VEGF), which leads to angiogenesis. The IRS1/2-PI3K-AKT is also stimulated by Ob-Rb receptor which increases the NO level, and activates BCL2 associated agonist of cell death - BAD. The IRS1/2-PI3K-AKT stimulation also leads to the activation of mTOR which increases the proliferation, and stimulates the expression of HIF-1α, respectively, it initiates the angiogenesis process. The AKT interaction with the IKBKB/CHUK/IKBKG complex is followed by the activation of RELA/REL/NFκB1 which will lead to the increased expression of BCL2 Like 1- BCL2L1, and BCL2-associated X, apoptosis regulator-BAX, two genes which form a complex involved in apoptosis. The AKT activation phosphorylates the mTOR pathway, leading to the stimulated transcription of HIF1α, IL-1β, and increased proliferation. The leptin – Ob-Rb interaction causes the activation of COX-2 – PGE-2, and the prostaglandin and in EP2/4 receptor. This is followed by the cAMP-PKA-CREB activation. CREB will bind to the Promoter 1.3/II of aromatase and it will stimulate the AROMASE (CYP19A) gene transcription. The adiponectin interaction with one of its two receptors, AdipoR1 or AdipoR2 leads to the adaptor protein, phosphotyrosine, interacting with PH domain and leucine zipper 1 APPL1 phosphorylation, which will activate protein tyrosine phosphatase non-receptor Type 1-PTP1B. The PTP1B represses Janus kinase-JAK by direct interaction or through the activation of suppressor of cytokine signaling 3 - SOCS3. The tyrosine-protein phosphatase non-receptor type 1, also known as protein-tyrosine phosphatase 1B (PTP1B), also leads to the repression of RAF, and the ERK/PIASX alpha/SRF complex, thus inhibiting proliferation. The APPL1-PPARα or APPL1/AMPK-IKK causes the NFκB inhibition, leading to apoptosis. The overstimulation of the ER leads to the activation of GRB2, AKT, and mTOR.
Paper: Molecular Links between Central Obesity and Breast Cancer. Alina-Andreea Zimta, et al. Int J Mol Sci. 2019 Nov;20(21):5364. PMC6862548, Figure 1
Pathway figure: Pathways activated by several dysregulated hormones in central obesity
